PARG: pathway-derived functional interactions
Reactome functional interaction network. Organism: Homo sapiens.

PARG acts on [activation, catalysis] PARP1.
PARG acts on [activation] APEX1, FEN1, POLB.